Class: protein

Ligands:
compound 16 [PMID: 31525966] (inhibitor, inhibition; pIC50 5.3; human; PMID 31525966)

Target: perforin 1
Family: Cytolytic pore-forming proteins
Genes: human PRF1